(S)-reticuline biosynthesis II

Source: MetaCyc pathway diagram

Identifier: PWY-6133

Processes:
1. L-dopa + 2-oxoglutarate => 3,4-dihydroxyphenylpyruvate + glu
   catalysed by: 3,4-dihydroxyphenylalanine transaminase
2. 3,4-dihydroxyphenylpyruvate + H+ => 3,4-dihydroxyphenylacetaldehyde + CO2
3. tyr + H+ => tyramine + CO2
   catalysed by: tyrosine decarboxylase; tyrosine decarboxylase 2; MfnA (needs or is activated by PLP) (inhibited by hydroxylamine, o-methylhydroxylamine); tyrosine decarboxylase / dopa decarboxylase; dopa decarboxylase / tyrosine decarboxylase
4. tyramine => dopamine
5. 3,4-dihydroxyphenylacetaldehyde + dopamine => S-norlaudanosoline + H2O
6. 3 SAM + S-norlaudanosoline => 3 H+ + 3 SAH + (S)-reticuline
7. 2 tyr + O2 => 2 L-dopa
   catalysed by: L-tyrosine monooxygenase; tyrosinase (inhibited by diethyldithiocarbamate, O2, phenylthiourea); tyrosinase (needs or is activated by sodium dodecyl sulfate); tyrosinase (subunit 2 tyrosinase, subunit 1 tyrosinase) (needs or is activated by Cu2+) (inhibited by 2-mercaptobenzothiazole, tropolone); tyrosinase
